Reaction: ATP + (R)-Pantoate + 4-Amino-3-hydroxybutanoate <-> Diphosphate + AMP + Pantoyl-gamma-amino-beta-hydroxybutyric acid (SABIO-RK)

Mycobacterium tuberculosis: pantoate---beta-alanine ligase (EC 6.3.2.1), panC (P9WIL5). Source: Steady-State and Pre-Steady-State Kinetic Analysis of Mycobacterium tuberculosis Pantothenate Synthetase (PMID 11669627).
  ATP + (R)-Pantoate + 4-Amino-3-hydroxybutanoate => Diphosphate + Pantoyl-gamma-amino-beta-hydroxybutyric acid + AMP; rate law Ping Pong Bi Bi; recombinant; pH 7.8, 25 °C; concentration((R)-Pantoate) 0.005 M, Km(4-Amino-3-hydroxybutanoate) 0.58 ± 0.29 M, kcat/Km(4-Amino-3-hydroxybutanoate) 0.45 M^-1 s^-1, kcat 0.26 ± 0.09 s^-1, concentration(ATP) 0.01 M